Organism: Pseudomonas aeruginosa (strain UCBPP-PA14)

Member: Apolipoprotein N-acyltransferase, gene lnt (PA14_12280), UniProt Q02SF2, EC 2.3.1.269
  N-terminal S-1,2-diacyl-sn-glyceryl-L-cysteinyl-[lipoprotein] + a glycerophospholipid = N-acyl-S-1,2-diacyl-sn-glyceryl-L-cysteinyl-[lipoprotein] + a 2-acyl-sn-glycero-3-phospholipid + H(+) [RHEA:48228]
  Location: Cell inner membrane; Multi-pass membrane protein
  Function: Catalyzes the phospholipid dependent N-acylation of the N-terminal cysteine of apolipoprotein, the last step in lipoprotein maturation.
  Evidence for the pathway: by sequence model

Pathway: lipoprotein biosynthesis (N-acyl transfer) (protein modification) in Pseudomonas aeruginosa (strain UCBPP-PA14).
